# Decanoyl acetaldehyde
KEGG compound C16947

## Properties
  Formula: C12H22O2
  Exact mass: 198.162
  Mol weight: 198.3019

## Cross-references
  CAS: 56505-80-7
  PubChem: 96023435
  ChEBI: 179325 80815
  NIKKAJI: J2.155.050G
